SynGO synapse annotation of Adra1a
GO-CAM causal activity model. Organism: Rattus norvegicus.
Rationale: Pre-embedding immunogold electron microscopy was performed using a commercial antibody directed against Alpha1 adrenergic receptors (aa339-349, rb, polyclonal). Pre-absorption of the antibody with the A1 peptide eliminated the immunolabelling (data not shown, but mentioned in the text). A1 adrenergic receptors (A1ARs) were localized primarily pre-synaptically in unmyelinated axons and axon terminals (Fig. 3a) in the nucleus accumbens (NAc), ventral tegmental area (VTA) and the prefrontal cortex (PFC). ~60% of axonal A1ARs were associated with the plasma membrane (Fig. 3b). The majority of the axonal A1ARs were found extrasynaptically (not associated with the active zone or the peri-active zone; Fig. 3c). Co-labelling with different markers revealed that A1ARs are localized to different types of neurons (TH - dopaminergic, vGluT1/2 - glutamatergic, GABA - Gabaergic; Fig. 4).. Experimental description: Fourteen male, adult Sprague-Dawley rats (200-300 g) were anesthetized...
Gene products: Adra1a

Annotated activities:
1. activity of Adra1a [PMID 22588352]
   occurs in: presynaptic membrane (part of dopaminergic synapse (part of striatum)) [PMID 22588352]

2. activity of Adra1a [PMID 22588352]
   occurs in: presynaptic membrane (part of glutamatergic synapse (part of striatum)) [PMID 22588352]

3. activity of Adra1a [PMID 22588352]
   occurs in: presynaptic membrane (part of GABA-ergic synapse (part of striatum)) [PMID 22588352]